AKR7A3 (aldo-keto reductase family 7, member A3 (aflatoxin aldehyde reductase))
Signalling relations curated in SPIKE. Organism: Homo sapiens.

Interacts with: AKR7A3 (Y2H) [PMID 16189514]; AKR7A3 (Y2H) [PMID 16189514]; KPNA6 (IP) [PMID 16713569]; KPNA5 (IP) [PMID 16713569]; AKR7A2 (IP) [PMID 16189514]